A biochemical reaction

## Equation
(E)-Phenylacetaldoxime + L-Cysteine + NADPH + Oxygen + H+ <=> S-(Phenylacetothiohydroximoyl)-L-cysteine + NADP+ + 2 H2O

## Compounds
* H2O (C00001, H2O)
* NADPH (C00005, C21H30N7O17P3)
* NADP+ (C00006, C21H29N7O17P3)
* Oxygen (C00007, O2)
* H+ (C00080, H)
* L-Cysteine (C00097, C3H7NO2S)
* S-(Phenylacetothiohydroximoyl)-L-cysteine (C17237, C11H14N2O3S)
* (E)-Phenylacetaldoxime (C19714, C8H9NO)

## Substrate-product pairs
* NADPH / NADP+ (RC00001)
* L-Cysteine / S-(Phenylacetothiohydroximoyl)-L-cysteine (RC01705)
* S-(Phenylacetothiohydroximoyl)-L-cysteine / (E)-Phenylacetaldoxime (RC02210)

## Pathways
* Glucosinolate biosynthesis (map00966)
* Biosynthesis of secondary metabolites (map01110)
* 2-Oxocarboxylic acid metabolism (map01210)

Name of this reaction: phenylacetaldehyde-oxime,NADPH:oxygen oxidoreductase (adding cysteine)
KEGG reaction R10670

## Enzymes
* aromatic aldoxime N-monooxygenase (EC 1.14.14.45)
* (EC 1.14.-.-)

## Orthologs
* aromatic aldoxime N-monooxygenase (CYP83B1, K11818): Arabidopsis CYP83B1

## Comment
* multi-step reaction (similar to R08168, R08607+R08608)
